Reaction: H(+) [side 1] + ADP [side 1] + beta-D-Man-(1->4)-beta-D-Man-(1->4)-beta-D-Man-(1->4)-D-Man [side 1] + phosphate [side 1] = ATP [side 1] + beta-D-Man-(1->4)-beta-D-Man-(1->4)-beta-D-Man-(1->4)-D-Man [side 2] + H2O [side 1]
Mass and charge balanced. Transport between compartments.
Compounds:
- H(+) (MNXM1; mnx:PROTON), H, charge 1, SMILES [H+]
- ADP (MNXM40333; chebi:456216), C10H12N5O10P2, charge -3, SMILES NC1=NC=NC2=C1N=CN2[C@@H]1O[C@H](COP(=O)([O-])OP(=O)([O-])[O-])[C@@H](O)[C@H]1O
- beta-D-Man-(1->4)-beta-D-Man-(1->4)-beta-D-Man-(1->4)-D-Man (MNXM61143; chebi:62973), C24H42O21, charge 0, SMILES OC[C@H]1O[C@@H](O[C@H]2[C@H](O)[C@H](O)[C@H](O[C@H]3[C@H](O)[C@H](O)[C@H](O[C@H]4[C@H](O)[C@H](O)C(O)O[C@@H]4CO)O[C@@H]3CO)O[C@@H]2CO)[C@@H](O)[C@@H](O)[C@@H]1O
- phosphate (MNXM9; chebi:43474), HO4P, charge -2, SMILES [H]OP(=O)([O-])[O-]
- ATP (MNXM3; chebi:30616), C10H12N5O13P3, charge -4, SMILES NC1=NC=NC2=C1N=CN2[C@@H]1O[C@H](COP(=O)([O-])OP(=O)([O-])OP(=O)([O-])[O-])[C@@H](O)[C@H]1O
- H2O (WATER; mnx:WATER), H2O, charge 0, SMILES [H]O[H]

The same reaction in each source database:
- BiGG: ADP C10H12N5O10P2 [cytosol] + H+ [cytosol] + Phosphate [cytosol] + Mannotetraose [cytosol] = ATP C10H12N5O13P3 [cytosol] + H2O H2O [cytosol] + Mannotetraose [extracellular]

Names: Mannotetraose transport via ABC transporter

Source identifiers: BiGG MANTTRabc
MetaNetX MNXR101399
